MNXR116978: diphenylamine dioxygenase

Reaction: NADH + diphenylamine + H(+) + O2 = catechol + aniline + NAD(+)
Mass and charge balanced.
Compounds:
- NADH (MNXM10; chebi:57945), C21H27N7O14P2, charge -2, SMILES NC(=O)C1=CN([C@@H]2O[C@H](COP(=O)([O-])OP(=O)([O-])OC[C@H]3O[C@@H](N4C=NC5=C4N=CN=C5N)[C@H](O)[C@@H]3O)[C@@H](O)[C@H]2O)C=CC1
- diphenylamine (MNXM17317; chebi:4640), C12H11N, charge 0, SMILES C1=CC=C(NC2=CC=CC=C2)C=C1
- H(+) (MNXM1; mnx:PROTON), H, charge 1, SMILES [H+]
- O2 (MNXM735438; chebi:15379), O2, charge 0, SMILES O=O
- catechol (MNXM731896; chebi:18135), C6H6O2, charge 0, SMILES OC1=CC=CC=C1O
- aniline (MNXM741; chebi:17296), C6H7N, charge 0, SMILES NC1=CC=CC=C1
- NAD(+) (MNXM8; chebi:57540), C21H26N7O14P2, charge -1, SMILES NC(=O)C1=CC=C[N+]([C@@H]2O[C@H](COP(=O)([O-])OP(=O)([O-])OC[C@H]3O[C@@H](N4C=NC5=C4N=CN=C5N)[C@H](O)[C@@H]3O)[C@@H](O)[C@H]2O)=C1

The same reaction in each source database:
- MetaCyc RXN-11506: diphenylamine + dioxygen + NADH + H+ => aniline + catechol + NAD+
- ModelSEED rxn21893 (diphenylamine dioxygenase; RXN-11506.c): NADH + O2 + H+ + Diphenylamine = NAD + Catechol + Aniline
